Metconazole
KEGG compound C18476

Properties:
Formula: C17H22ClN3O
Exact mass: 319.1451
Mol weight: 319.83

Classification:
Pesticides > Pesticides > Fungicides > Conazole fungicides

Cross-references:
CAS: 125116-23-6
PubChem: 124489150
ChEBI: 81773
